Whole genome sequencing of an African American family highlights toll like receptor 6 variants in Kawasaki disease susceptibility
Whole genome sequencing of an African American family highlights toll like receptor 6 variants in Kawasaki disease susceptibility. Jihoon Kim, et al. PLoS One. 2017;12(2):e0170977. PMC5289527, F6

The TLR6 variants associated with KD are predicted to yield lower levels of NFKB upon stimulation, thus resulting in lower levels of IL6. During vascular inflammation, neutrophil apoptosis is associated with shedding of the soluble IL6R-IL6 complex, which binds to gp130 on endothelial cells. This stimulates a signaling pathway that switches the adhesion molecule and chemokine profile to one that favors attraction of monocytes to the vessel wall with subsequent downregulation of vascular inflammation. In KD, lower levels of IL6 may lead to persistence of neutrophil recruitment to the vessel wall and prolonged inflammation.

Possible Homo sapiens genes, matched automatically to the figure's text: TLR6, IL6, ICAM1
